Malonyl-CoA biosynthesis in Solanum tuberosum (Potato)

Class: Lipid metabolism

Sub-pathway: malonyl-CoA from acetyl-CoA
Step 1 of 1: Acetyl-coenzyme A carboxylase carboxyl transferase subunit beta, chloroplastic, gene accD, UniProt Q2VEG8, EC 2.1.3.15
  N(6)-carboxybiotinyl-L-lysyl-[protein] + acetyl-CoA = N(6)-biotinyl-L-lysyl-[protein] + malonyl-CoA [RHEA:54728]
  Cofactors: Zn(2+)
  Location: Plastid, chloroplast stroma
  Evidence for the pathway: by sequence model
